An enzyme

[Reaction]
2-hydroxymuconate-6-semialdehyde + H2O = formate + 2-oxopent-4-enoate

[Reactions in KEGG]
2-Hydroxy-5-methyl-cis,cis-muconic semialdehyde + H2O <=> Formate + (4E)-2-Oxohexenoic acid (R05296)
2-Hydroxy-6-oxoocta-2,4,7-trienoate + H2O <=> 2-Hydroxy-2,4-pentadienoate + Acrylic acid (R05362)
2-Hydroxy-5-methyl-cis,cis-muconic semialdehyde + H2O <=> Formate + 2-Hydroxy-cis-hex-2,4-dienoate (R05865)
2-Hydroxy-2,4-pentadienoate + Formate <=> 2-Hydroxymuconate semialdehyde + H2O (R02604)

[Substrates]
2-hydroxymuconate-6-semialdehyde; H2O

[Products]
formate; 2-oxopent-4-enoate

[Pathways]
Benzoate degradation (map00362)
Xylene degradation (map00622)
Styrene degradation (map00643)
Metabolic pathways (map01100)
Microbial metabolism in diverse environments (map01120)

This enzyme is 2-hydroxymuconate-6-semialdehyde hydrolase.
EC 3.7.1.9
Class: Hydrolases > Acting on carbon-carbon bonds > In ketonic substances
Systematic name: 2-hydroxymuconate-6-semialdehyde formylhydrolase
Also called: 2-hydroxy-6-oxohepta-2,4-dienoate hydrolase; 2-hydroxymuconic semialdehyde hydrolase; HMSH; HOD hydrolase; xylF (gene name); 2-hydroxymuconate-semialdehyde formylhydrolase; 2-hydroxymuconate-semialdehyde hydrolase

[Comment]
The enzyme is involved in the degradation of catechols.

[Orthologs]
2-hydroxymuconate-semialdehyde hydrolase (dmpD, xylF, K10216)

[History]
EC 3.7.1.9 created 1990, modified 2013

[References]
Sala-Trepat JM and Evans WC. The meta cleavage of catechol by Azotobacter species. 4-Oxalocrotonate pathway. Eur J Biochem 20:400-13 (1971) PMID:4325686
Harayama S et al. Evolutionary relationships between catabolic pathways for aromatics: conservation of gene order and nucleotide sequences of catechol oxidation genes of pWW0 and NAH7 plasmids. Mol Gen Genet 210:241-7 (1987) PMID:3481421
Diaz E and Timmis KN. Identification of functional residues in a 2-hydroxymuconic semialdehyde hydrolase. A new member of the alpha/beta hydrolase-fold family of enzymes which  cleaves carbon-carbon bonds. J Biol Chem 270:6403-411 (1995) PMID:7890778
